szy-19 (WB:WBGene00077747)
Organism: Caenorhabditis elegans
Type: Gene Ontology causal activity model

Annotated activities:
- WBGene00077747 acts causally upstream of or within centrosome duplication [genetic interaction: PMID 17446307]